Organism: Shigella flexneri

Sub-pathway: 7,8-dihydroneopterin triphosphate from GTP
Step 1 of 1: GTP cyclohydrolase 1, gene folE (SF2238), UniProt P0A6T8, EC 3.5.4.16
  GTP + H2O = 7,8-dihydroneopterin 3'-triphosphate + formate + H(+) [RHEA:17473]

Pathway: 7,8-dihydroneopterin triphosphate biosynthesis (cofactor biosynthesis) in Shigella flexneri.
